Polypeptide chain elongation in Borrelia turicatae (strain 91E135)

Class: Protein biosynthesis

Member: Elongation factor P, gene efp (BT0214), UniProt A1QZ08
  Location: Cytoplasm
  Function: Involved in peptide bond synthesis. Stimulates efficient translation and peptide-bond synthesis on native or reconstituted 70S ribosomes in vitro. Probably functions indirectly by altering the affinity of the ribosome for aminoacyl-tRNA, thus increasing their reactivity as acceptors for peptidyl transferase.
  Evidence for the pathway: by sequence model
